MNXR199252: bacterial non-heme ferritin

Reaction: 2 Fe(2+) + O2 + 4 H2O = 2 Iron(III) oxide-hydroxide + 4 H(+) + H2O2
Mass and charge balanced.
Compounds:
- Fe(2+) (MNXM1370983; chebi:29033), Fe, charge 2, SMILES [Fe+2]
- O2 (MNXM735438; chebi:15379), O2, charge 0, SMILES O=O
- H2O (WATER; mnx:WATER), H2O, charge 0, SMILES [H]O[H]
- Iron(III) oxide-hydroxide (MNXM1565564; keggC:C22881), HFeO2, charge 0, SMILES [H]O[Fe]=O
- H(+) (MNXM1; mnx:PROTON), H, charge 1, SMILES [H+]
- H2O2 (MNXM732620; chebi:16240), H2O2, charge 0, SMILES [H]OO[H]
EC numbers: 1.16.3.2 (bacterial non-heme ferritin)

The same reaction in each source database:
- KEGG R13251: 2 Fe2+ + Oxygen + 4 H2O <=> 2 Iron(III) oxide-hydroxide + 4 H+ + Hydrogen peroxide
